RHEA:20972: glycerophospholipid acyltransferase (CoA-dependent)

Enzyme classification: EC 2.3.1.148, glycerophospholipid acyltransferase (CoA-dependent)
Equation: a 1-O-alkyl-sn-glycero-3-phosphoethanolamine + a 1-O-alkyl-2-acyl-sn-glycero-3-phosphocholine = a 1-O-alkyl-2-acyl-sn-glycero-3-phosphoethanolamine + a 1-O-alkyl-sn-glycero-3-phosphocholine
Participants:
- a 1-O-alkyl-sn-glycero-3-phosphoethanolamine [1-alkyl-sn-glycero-3-phosphoethanolamine zwitterion]: CHEBI:76168; formula C5H13NO6PR, charge 0; SMILES *OC[C@@H](O)COP(=O)([O-])OCC[NH3+]
- a 1-O-alkyl-2-acyl-sn-glycero-3-phosphocholine [2-acyl-1-alkyl-sn-glycero-3-phosphocholine]: CHEBI:36702; formula C9H18NO7PR2, charge 0; SMILES *C(=O)O[C@H](CO[1*])COP(=O)([O-])OCC[N+](C)(C)C
- a 1-O-alkyl-2-acyl-sn-glycero-3-phosphoethanolamine [1-alkyl-2-acyl-sn-glycero-3-phosphoethanolamine zwitterion]: CHEBI:60520; formula C6H12NO7PR2, charge 0; SMILES *OC[C@H](COP(=O)([O-])OCC[NH3+])OC(*)=O
- a 1-O-alkyl-sn-glycero-3-phosphocholine [1-alkyl-sn-glycero-3-phosphocholine]: CHEBI:30909; formula C8H19NO6PR, charge 0; SMILES *OC[C@@H](O)COP(=O)([O-])OCC[N+](C)(C)C
Reaction SMILES (left to right): *OC[C@@]([H])(O)COP(=O)([O-])OCC[NH3+].*C(=O)O[C@H](CO[1*])COP(=O)([O-])OCC[N+](C)(C)C>>*OC[C@H](COP(=O)([O-])OCC[NH3+])OC(*)=O.*OC[C@@H](O)COP(=O)([O-])OCC[N+](C)(C)C
Status: approved, chemically balanced.
Gene Ontology function: GO:0047178 glycerophospholipid acyltransferase (CoA-dependent) activity
Cross-references: MetaCyc 2.3.1.148-RXN; KEGG R04721
General form of 1 reaction(s):
- a 1-alkyl-2-(5Z,8Z,11Z,14Z)-eicosatetraenoyl-sn-glycero-3-phosphocholine + a 1-O-alkyl-sn-glycero-3-phosphoethanolamine = a 1-O-alkyl-2-(5Z,8Z,11Z,14Z)-eicosatetraenoyl-sn-glycero-3-phosphoethanolamine + a 1-O-alkyl-sn-glycero-3-phosphocholine (RHEA:15409)

Literature: PMID:526311, PMID:4008481, PMID:1641397
